Curated chemical-gene interactions, Comparative Toxicogenomics Database
Organism: organism not stated

The compound binds to protein:
- CSF1R, CSNK1E, MKNK2, PIK3C2G (PMID 21322566)

Interactions in context:
- the compound binds to and results in decreased activity of MTOR protein (PMID 21322566)

Compound: 9-(6-aminopyridin-3-yl)-1-(3-(trifluoromethyl)phenyl)benzo(h)(1,6)naphthyridin-2(1H)-one (MeSH C558529)
